# cyclopropane mycolic acid synthase MmaA2
KEGG ortholog K26595
Symbol: mmaA2

Pathways
- Mycolic acid biosynthesis (map00074)

Functional classification
- KEGG Orthology (KO) > Not Included in Pathway or Brite > Unclassified: metabolism > Lipid metabolism

Genes in model organisms
- Mycobacterium tuberculosis H37Rv: mmaA2

Cross-references
- COG: COG2230

References
- Yuan Y and Barry CE 3rd. A common mechanism for the biosynthesis of methoxy and cyclopropyl mycolic acids in Mycobacterium tuberculosis. Proc Natl Acad Sci U S A 93:12828-33 (1996) PMID:8917504
- PaweLczyk J and Kremer L. The Molecular Genetics of Mycolic Acid Biosynthesis. Microbiol Spectr 2:MGM2-0003-2013 (2014) doi:10.1128/microbiolspec.MGM2-0003-2013
- Glickman MS. The mmaA2 gene of Mycobacterium tuberculosis encodes the distal cyclopropane synthase of the alpha-mycolic acid. J Biol Chem 278:7844-9 (2003) doi:10.1074/jbc.M212458200
- Barkan D et al. Redundant function of cmaA2 and mmaA2 in Mycobacterium tuberculosis cis cyclopropanation of oxygenated mycolates. J Bacteriol 192:3661-8 (2010) doi:10.1128/JB.00312-10
